Smith-Lemli-Opitz Syndrome (SLOS)
Source: PathBank, through Pathway Commons. Organism: Homo sapiens.
Genes (23): ACAT1, ACAT2, CYP51A1, DHCR24, EBP, FDFT1, FDPS, GGPS1, HMGCR, HMGCS2, HSD17B7, IDI1, LIPA, LSS, MSMO1, MVD, MVK, NSDHL, PMVK, SC5D, SOAT1, SQLE, TM7SF2
Small molecules (35): (3S)-3-hydroxy-3-methylglutaryl-CoA; (R)-5-diphosphomevalonic acid; (R)-5-phosphomevalonic acid; (S)-2,3-epoxysqualene; 14-demethyllanosterol; 2-trans,6-trans-farnesyl diphosphate; 24,25-dihydrolanosterol; 3-Keto-4-methylzymosterol; 4,4-Dimethyl-5a-cholesta-8-en-3b-ol; 4,4-dimethyl-5alpha-cholesta-8,14,24-trien-3beta-ol; 4a-Carboxy-4b-methyl-5a-cholesta-8,24-dien-3b-ol; 4alpha-methylzymosterol; 5alpha-cholest-7-en-3beta-ol; 5alpha-cholest-8-en-3beta-ol; 5alpha-cholesta-7,24-dien-3beta-ol; 7-dehydrodesmosterol; 8-Dehydrocholesterol; Coenzyme A; acetoacetyl-CoA; acetyl-CoA; calciol; cholesta-5,7-dien-3beta-ol; cholesterol; cholesteryl ester; desmosterol; formic acid; geranyl diphosphate; hexadecanoic acid; isopentenyl diphosphate; lanosterol; mevalonic acid; prenyl diphosphate; squalene; water; zymosterol
Pathway Commons derived these pairs by rule from the database's reactions. Any PMIDs belong to those reactions, and may not test the pair.

Network:
- ACAT1 catalyses a step that precedes the step catalysed by ACAT2 [PMID 5725512, 15733928, 17371050]; HMGCS2 [PMID 676035, 3709573, 5725512, 7893153, 11479731, 17371050].
- ACAT2 catalyses a step that precedes the step catalysed by ACAT1 [PMID 5725512, 15733928, 17371050]; HMGCS2 [PMID 1358203, 7893153, 15733928].
- CYP51A1 catalyses a step that precedes the step catalysed by TM7SF2 [PMID 2007571, 3771545, 8619637, 11969204, 12618959, 16784888 and 1 more].
- DHCR24 catalyses a step that precedes the step catalysed by CYP51A1, MSMO1; EBP [PMID 10391218, 10391219, 11519011, 14404284, 17984220, 19520779 and 2 more]; SC5D [PMID 3037232, 10344195, 10786622, 11519011, 12189593, 17984220 and 2 more].
- EBP catalyses a step that precedes the step catalysed by DHCR24 [PMID 3037232, 9894009, 10391219, 11519011, 12133002, 17984220 and 2 more]; SC5D [PMID 2422166, 3997841, 9291139, 9894009, 10344195, 10391218 and 8 more].
- FDFT1 catalyses a step that precedes the step catalysed by SQLE [PMID 7864626, 10666321, 10896663].
- FDPS catalyses a step that precedes the step catalysed by GGPS1 [PMID 7295734, 9741684, 10026212, 16684881, 16698791, 33246356].
- GGPS1 catalyses a step that precedes the step catalysed by FDPS [PMID 7295734, 9741684, 10026212, 16684881, 16698791, 33246356].
- HMGCS2 catalyses a step that precedes the step catalysed by ACAT1 [PMID 676035, 3709573, 5725512, 7893153, 11479731, 17371050]; ACAT2 [PMID 1358203, 7893153, 15733928].
- LSS catalyses a step that precedes the step catalysed by CYP51A1 [PMID 2007571, 3771545, 5918048, 8593458, 8619637, 11969204 and 2 more]; DHCR24 [PMID 1577721, 3356951, 3746668, 5918048, 8593458, 14404284 and 3 more].
- MSMO1 catalyses a step that precedes the step catalysed by NSDHL [PMID 240818, 4401584, 7228857, 8663358, 10710235, 12829805 and 1 more].
- MVD catalyses a step that precedes the step catalysed by FDPS [PMID 7295734, 8188698, 8626466, 9741684, 10026212, 16684881 and 2 more]; GGPS1 [PMID 6833883, 8626466, 9741684, 10026212, 16684881, 16698791 and 6 more].
- NSDHL catalyses a step that precedes the step catalysed by HSD17B7 [PMID 4401584, 10710235, 11969204, 12829805, 14506130].
- SC5D catalyses a step that precedes the step catalysed by DHCR24, EBP.
- SQLE catalyses a step that precedes the step catalysed by LSS [PMID 5918048, 8593458, 10666321, 14766201].
- TM7SF2 catalyses a step that precedes the step catalysed by DHCR24; MSMO1 [PMID 16784888].
- 4a-Carboxy-4b-methyl-5a-cholesta-8,24-dien-3b-ol is consumed under control of NSDHL.
- Coenzyme A is consumed under control of ACAT1, ACAT2.
- Each of acetoacetyl-CoA, acetyl-CoA is consumed under control of ACAT1, ACAT2, HMGCS2.
- water is consumed under control of HMGCS2.
- squalene is consumed under control of SQLE [PMID 10666321].
- (S)-2,3-epoxysqualene is consumed under control of LSS [PMID 5918048, 8593458, 14766201, 17925399, 17925400, 18830876 and 1 more].
- (3S)-3-hydroxy-3-methylglutaryl-CoA is consumed under control of HMGCR [PMID 2991281, 6833883, 17015489, 18216769].
- hexadecanoic acid is consumed under control of LIPA, SOAT1.
- (R)-5-diphosphomevalonic acid is consumed under control of MVD [PMID 6833883, 8188698, 8626466, 17015489, 18216769].
- prenyl diphosphate is consumed under control of FDPS, GGPS1 [PMID 9741684, 10026212, 16684881, 33246356]; IDI1.
- cholesterol is consumed under control of DHCR24, LIPA; SOAT1 [PMID 8049197, 8407899, 9020103, 9756920, 9857049, 10438503 and 4 more].
- 5alpha-cholesta-7,24-dien-3beta-ol is consumed under control of DHCR24 [PMID 3037232, 11519011, 17984220, 19520779, 19520780].
- lanosterol is consumed under control of CYP51A1 [PMID 2007571, 3771545, 8619637, 11969204, 18694951, 20149798]; DHCR24 [PMID 1577721, 3356951, 3746668, 14404284, 23050906, 24095826].
- isopentenyl diphosphate is consumed under control of FDPS, GGPS1, IDI1.
- 5alpha-cholest-7-en-3beta-ol is consumed under control of DHCR24; EBP [PMID 11111101]; SC5D [PMID 10344195, 10786622, 12189593, 12812989, 14404284, 26114596].
- geranyl diphosphate is consumed under control of FDPS, GGPS1 [PMID 9741684, 10026212, 16684881].
- 2-trans,6-trans-farnesyl diphosphate is consumed under control of FDFT1.
- (R)-5-phosphomevalonic acid is consumed under control of PMVK.
- desmosterol is consumed under control of DHCR24 [PMID 6833883, 11519011, 17015489, 17984220, 18216769, 19520779 and 2 more].
- cholesta-5,7-dien-3beta-ol is consumed under control of DHCR24, EBP, SC5D.
- 4,4-dimethyl-5alpha-cholesta-8,14,24-trien-3beta-ol is consumed under control of TM7SF2 [PMID 12618959, 16784888].
- zymosterol is consumed under control of DHCR24 [PMID 11519011, 14404284, 17984220, 19520779, 19520780, 26114596]; EBP [PMID 2422166, 9894009, 10391218, 10391219, 12133002].
- 14-demethyllanosterol is consumed under control of DHCR24, MSMO1.
- mevalonic acid is consumed under control of MVK [PMID 9392419].
- Each of 7-dehydrodesmosterol, 24,25-dihydrolanosterol is consumed under control of DHCR24.
- 3-Keto-4-methylzymosterol is consumed under control of HSD17B7.
- 4a-Carboxy-4b-methyl-5a-cholesta-8,24-dien-3b-ol is used to produce 3-Keto-4-methylzymosterol.
- Coenzyme A is used to produce acetyl-CoA.
- acetoacetyl-CoA is used to produce (3S)-3-hydroxy-3-methylglutaryl-CoA, Coenzyme A, acetyl-CoA.
- acetyl-CoA is used to produce (3S)-3-hydroxy-3-methylglutaryl-CoA, Coenzyme A, acetoacetyl-CoA.
- water is used to produce (3S)-3-hydroxy-3-methylglutaryl-CoA, Coenzyme A.
- squalene is used to produce (S)-2,3-epoxysqualene [PMID 1964954, 10666321].
- (S)-2,3-epoxysqualene is used to produce lanosterol [PMID 5918048, 8593458, 14766201, 17925399, 17925400, 18830876 and 1 more].
- (3S)-3-hydroxy-3-methylglutaryl-CoA is used to produce Coenzyme A, mevalonic acid.
- hexadecanoic acid is used to produce cholesteryl ester, water.
- (R)-5-diphosphomevalonic acid is used to produce isopentenyl diphosphate.
- prenyl diphosphate is used to produce isopentenyl diphosphate; geranyl diphosphate [PMID 9741684, 10026212, 16684881, 33246356].
- cholesterol is used to produce water; cholesteryl ester [PMID 4335615, 4340992, 8049197, 8407899, 9756920, 9829992 and 7 more]; desmosterol [PMID 11111101].
- 5alpha-cholesta-7,24-dien-3beta-ol is used to produce 5alpha-cholest-7-en-3beta-ol [PMID 7946524, 17984220, 19520779, 19520780]; 7-dehydrodesmosterol [PMID 3997841, 10344195, 12189593, 12812989].
- lanosterol is used to produce 4,4-dimethyl-5alpha-cholesta-8,14,24-trien-3beta-ol [PMID 2007571, 3771545, 7946524, 8619637, 10405341, 11111101 and 2 more]; 24,25-dihydrolanosterol [PMID 14404284, 23050906, 24095826]; formic acid.
- isopentenyl diphosphate is used to produce 2-trans,6-trans-farnesyl diphosphate, geranyl diphosphate, prenyl diphosphate.
- 5alpha-cholest-7-en-3beta-ol is used to produce 5alpha-cholesta-7,24-dien-3beta-ol [PMID 7946524]; 5alpha-cholest-8-en-3beta-ol [PMID 4475632, 5810070, 11111101, 12133002]; cholesta-5,7-dien-3beta-ol [PMID 10344195, 12189593, 12812989, 14404284, 26114596].
- geranyl diphosphate is used to produce 2-trans,6-trans-farnesyl diphosphate.
- 2-trans,6-trans-farnesyl diphosphate is used to produce squalene.
- (R)-5-phosphomevalonic acid is used to produce (R)-5-diphosphomevalonic acid.
- desmosterol is used to produce cholesterol [PMID 6833883, 11111101, 11519011, 17015489, 17984220, 18216769 and 2 more].
- cholesta-5,7-dien-3beta-ol is used to produce 5alpha-cholest-7-en-3beta-ol, 7-dehydrodesmosterol, 8-Dehydrocholesterol, calciol; cholesterol [PMID 9465114, 14404284, 15670717, 26114596].
- 4,4-dimethyl-5alpha-cholesta-8,14,24-trien-3beta-ol is used to produce 14-demethyllanosterol [PMID 7946524, 9878250, 11969204, 12618959, 16784888].
- zymosterol is used to produce 5alpha-cholesta-7,24-dien-3beta-ol [PMID 2422166, 10391218, 10391219]; 5alpha-cholest-8-en-3beta-ol [PMID 9291139, 9638657, 11519011, 12162789, 14404284, 17984220 and 3 more].
- 14-demethyllanosterol is used to produce 4a-Carboxy-4b-methyl-5a-cholesta-8,24-dien-3b-ol [PMID 6299366, 7430141, 14653780]; 4,4-Dimethyl-5a-cholesta-8-en-3b-ol.
- 4alpha-methylzymosterol is used to produce zymosterol [PMID 11108725].
- mevalonic acid is used to produce (R)-5-phosphomevalonic acid.
- 7-dehydrodesmosterol is used to produce desmosterol [PMID 9465114, 10329655, 11111101]; cholesta-5,7-dien-3beta-ol.
- 24,25-dihydrolanosterol is used to produce lanosterol.
- 3-Keto-4-methylzymosterol is used to produce 4alpha-methylzymosterol.
- Each of ACAT1, ACAT2 controls production of Coenzyme A, acetoacetyl-CoA, acetyl-CoA.
- CYP51A1 controls production of 4,4-dimethyl-5alpha-cholesta-8,14,24-trien-3beta-ol [PMID 2007571, 3771545, 8619637, 11969204, 20149798]; formic acid.
- DHCR24 controls production of 4,4-Dimethyl-5a-cholesta-8-en-3b-ol, 5alpha-cholesta-7,24-dien-3beta-ol, 7-dehydrodesmosterol, cholesta-5,7-dien-3beta-ol, desmosterol, lanosterol; cholesterol [PMID 6833883, 11519011, 17015489, 17984220, 18216769, 19520779 and 2 more]; 5alpha-cholest-8-en-3beta-ol [PMID 11519011, 14404284, 17984220, 19520779, 19520780, 26114596]; 5alpha-cholest-7-en-3beta-ol [PMID 3037232, 11519011, 17984220, 19520779, 19520780]; 24,25-dihydrolanosterol [PMID 1577721, 3356951, 3746668, 14404284, 23050906, 24095826].
- EBP controls production of cholesterol; 5alpha-cholesta-7,24-dien-3beta-ol [PMID 2422166, 9894009, 10391218, 10391219, 12133002]; 5alpha-cholest-8-en-3beta-ol [PMID 11111101].
- FDFT1 controls production of squalene [PMID 1318747, 7864626, 10896663].
- Each of FDPS, GGPS1 controls production of geranyl diphosphate [PMID 9741684, 10026212, 16684881, 33246356]; 2-trans,6-trans-farnesyl diphosphate.
- HMGCR controls production of Coenzyme A, mevalonic acid.
- HMGCS2 controls production of Coenzyme A; (3S)-3-hydroxy-3-methylglutaryl-CoA [PMID 1358203, 7893153, 11479731].
- HSD17B7 controls production of 4alpha-methylzymosterol [PMID 12829805].
- IDI1 controls production of prenyl diphosphate [PMID 8806705]; isopentenyl diphosphate.
- LIPA controls production of cholesteryl ester, water.
- LSS controls production of lanosterol [PMID 5918048, 8593458, 14766201, 17925399, 17925400, 18830876 and 1 more].
- MSMO1 controls production of 4a-Carboxy-4b-methyl-5a-cholesta-8,24-dien-3b-ol.
- MVD controls production of isopentenyl diphosphate.
- MVK controls production of (R)-5-phosphomevalonic acid.
- NSDHL controls production of 3-Keto-4-methylzymosterol.
- PMVK controls production of (R)-5-diphosphomevalonic acid [PMID 6833883, 11111079, 14729858, 16519518, 17015489, 18216769].
- SC5D controls production of 5alpha-cholest-7-en-3beta-ol; cholesta-5,7-dien-3beta-ol [PMID 10344195, 10786622, 12189593, 12812989, 14404284, 26114596].
- SOAT1 controls production of water; cholesteryl ester [PMID 8049197, 8407899, 9756920, 10438503, 11584272, 15850387 and 2 more].
- SQLE controls production of (S)-2,3-epoxysqualene [PMID 10666321].
- TM7SF2 controls production of 14-demethyllanosterol [PMID 12618959, 16784888].
- Coenzyme A reacts with acetoacetyl-CoA.
- acetoacetyl-CoA reacts with acetyl-CoA, water.
- acetyl-CoA reacts with water.
- hexadecanoic acid reacts with cholesterol.
- prenyl diphosphate reacts with isopentenyl diphosphate.
- isopentenyl diphosphate reacts with geranyl diphosphate.